Pathway: coenzyme A biosynthesis
Organism: Shewanella sediminis (strain HAW-EB3)

Class: Cofactor biosynthesis

Sub-pathway: CoA from (R)-pantothenate
Step 1 of 5: Pantothenate kinase, gene coaA (Ssed_4333), UniProt A8G1G2, EC 2.7.1.33
  (R)-pantothenate + ATP = (R)-4'-phosphopantothenate + ADP + H(+) [RHEA:16373]
  Location: Cytoplasm
  Evidence for the pathway: by sequence model
Step 4 of 5: Phosphopantetheine adenylyltransferase, gene coaD (Ssed_0115), UniProt A8FPF5, EC 2.7.7.3
  (R)-4'-phosphopantetheine + ATP + H(+) = 3'-dephospho-CoA + diphosphate [RHEA:19801]
  Cofactors: Mg(2+)
  Location: Cytoplasm
  Evidence for the pathway: by sequence model
